L-arabinobiose (cpd23821) in ModelSEED biochemistry

formula C10H18O9, charge 0, mass 282.0; SMILES OC[C@@H]1O[C@@H](OC[C@@H]2OC(O)[C@H](O)[C@H]2O)[C@H](O)[C@H]1O; InChIKey HANDMAIZTZRPTQ-PMOQGPMASA-N

Synonyms: (1->5)-alpha-L-arabinobiose; alpha-1,5-L-Arabinobiose

KEGG C20570; MetaCyc CPD-13295

Formed in:
- H2O [inside] + ATP [inside] + L-arabinobiose [outside] => ADP [inside] + Phosphate [inside] + H+ [inside] + L-arabinobiose [inside] (rxn18517, EC 3.6.3.18)